Regulator: F2RL1 (F2R like trypsin receptor 1)
Organism: Homo sapiens
Source: CollecTRI2
Regulator class: other regulator or complex
Content: signed links from curated resources and from text mining of abstracts (ExTRI2); counts in brackets are statements of an increase or a decrease

Activated targets (13):
- THBS1 (thrombospondin 1): SIGNOR (2 up, 0 down); PMID 21072196
- TNFRSF12A (TNF receptor superfamily member 12A): SIGNOR (2 up, 0 down); PMID 21072196
- F2RL1 (F2R like trypsin receptor 1): SIGNOR (2 up, 0 down); PMID 21072196
- CD44 (CD44 molecule (IN blood group)): SIGNOR (2 up, 0 down); PMID 21072196
- FOSL1 (FOS like 1, AP-1 transcription factor subunit): SIGNOR (2 up, 0 down); PMID 21072196
- DUSP6 (dual specificity phosphatase 6): SIGNOR (2 up, 0 down); PMID 21072196
- SERPINB2 (serpin family B member 2): SIGNOR (2 up, 0 down); PMID 21072196
- SDC4 (syndecan 4): SIGNOR (2 up, 0 down); PMID 21072196
- RAB3A (RAB3A, member RAS oncogene family): SIGNOR (2 up, 0 down); PMID 21072196
- CORO1C (coronin 1C): SIGNOR (2 up, 0 down); PMID 21072196
- WWOX (WW domain containing oxidoreductase): SIGNOR (2 up, 0 down); PMID 21072196
- AREG (amphiregulin): SIGNOR (2 up, 0 down); PMID 21072196
- KLF6 (KLF transcription factor 6): SIGNOR (2 up, 0 down); PMID 21072196

Repressed targets (6):
- MSC (musculin): SIGNOR (0 up, 3 down); PMID 21072196
- ITGB4 (integrin subunit beta 4): SIGNOR (0 up, 3 down); PMID 21072196
- RARG (retinoic acid receptor gamma): SIGNOR (0 up, 3 down); PMID 21072196
- TXNIP (thioredoxin interacting protein): SIGNOR (0 up, 3 down); PMID 21072196
- CTSD (cathepsin D): SIGNOR (0 up, 3 down); PMID 21072196
- TSPAN15 (tetraspanin 15): SIGNOR (0 up, 3 down); PMID 21072196
